Reaction: S-adenosyl-L-homocysteine + N,N-dimethyl-beta-alanine + H(+) = N-methyl-beta-alanine + S-adenosyl-L-methionine
Mass and charge balanced.

The same reaction in each source database:
- MetaCyc: S-adenosyl-L-methionine + N-methyl-beta-alanine => H+ + N,N-dimethyl-beta-alanine + S-adenosyl-L-homocysteine
- ModelSEED: S-Adenosyl-L-methionine + N-methyl-beta-alanine = S-Adenosyl-homocysteine + H+ + N,N-dimethyl-beta-alanine

Names: RXN-6462.c
EC numbers: 2.1.1; 2.1.1.-
Source identifiers: MetaCyc RXN-6462, ModelSEED rxn24163
MetaNetX MNXR121852
